Organism: Haemophilus influenzae (strain PittGG)

Sub-pathway: AMP from IMP
Step 1 of 2: Adenylosuccinate synthetase, gene purA (CGSHiGG_09925), UniProt A5UIZ2, EC 6.3.4.4
  IMP + L-aspartate + GTP = N(6)-(1,2-dicarboxyethyl)-AMP + GDP + phosphate + 2 H(+) [RHEA:15753]
  Cofactors: Mg(2+)
  Location: Cytoplasm
  Function: Plays an important role in the de novo pathway of purine nucleotide biosynthesis. Catalyzes the first committed step in the biosynthesis of AMP from IMP.
  Evidence for the pathway: by sequence model

Pathway: AMP biosynthesis via de novo pathway (purine metabolism) in Haemophilus influenzae (strain PittGG).
